Decrease, Tyrosine leads to Decrease, dopa decarboxylase
Key event relationship 2744, AOP-Wiki
Upstream event: Decrease, Tyrosine
Downstream event: Decrease, dopa decarboxylase

Part of:
- Doda decarboxylase leading to mortality (AOP 466)